MNXR153905: Efflux of 3,5-dihydrodiol-simvastatin-lactone form into bile

Reaction: H(+) [side 1] + ADP [side 1] + 3',5'-dihydrodiol-simvastatin-lactone form [side 2] + phosphate [side 1] = ATP [side 1] + 3',5'-dihydrodiol-simvastatin-lactone form [side 1] + H2O [side 1]
Mass and charge balanced. Transport between compartments.
Compounds:
- H(+) (MNXM1; mnx:PROTON), H, charge 1, SMILES [H+]
- ADP (MNXM40333; chebi:456216), C10H12N5O10P2, charge -3, SMILES NC1=NC=NC2=C1N=CN2[C@@H]1O[C@H](COP(=O)([O-])OP(=O)([O-])[O-])[C@@H](O)[C@H]1O
- 3',5'-dihydrodiol-simvastatin-lactone form (MNXM744421; biggM:35dsmv), C25H40O7, charge 0, SMILES CCC(C)(C)C(=O)OC1CC(C)C(O)C2=CC(O)C(C)C(CCC3CC(O)CC(=O)O3)C21
- phosphate (MNXM9; chebi:43474), HO4P, charge -2, SMILES [H]OP(=O)([O-])[O-]
- ATP (MNXM3; chebi:30616), C10H12N5O13P3, charge -4, SMILES NC1=NC=NC2=C1N=CN2[C@@H]1O[C@H](COP(=O)([O-])OP(=O)([O-])OP(=O)([O-])[O-])[C@@H](O)[C@H]1O
- H2O (WATER; mnx:WATER), H2O, charge 0, SMILES [H]O[H]

The same reaction in each source database:
- BiGG 35DSMVteb (Efflux of 3,5-dihydrodiol-simvastatin-lactone form into bile): ADP C10H12N5O10P2 [cytosol] + H+ [cytosol] + Phosphate [cytosol] + 3',5'-dihydrodiol-simvastatin-lactone form [extracellular] = ATP C10H12N5O13P3 [cytosol] + H2O H2O [cytosol] + 3',5'-dihydrodiol-simvastatin-lactone form [cytosol]
- VMH 35DSMVteb: Water [cytosol] + ATP [cytosol] + 3,5-dihydrodiol-simvastatin-lactone form [cytosol] => h [cytosol] + ADP [cytosol] + hydrogenphosphate [cytosol] + 3,5-dihydrodiol-simvastatin-lactone form [extracellular]
